Pathway: protein lipoylation via endogenous pathway
Organism: Escherichia coli (strain K12 / MC4100 / BW2952)

Class: Protein modification

Sub-pathway: protein N(6)-(lipoyl)lysine from octanoyl-[acyl-carrier-protein]
Step 1 of 2: Octanoyltransferase, gene lipB (BWG_0501), UniProt C4ZWB7, EC 2.3.1.181
  octanoyl-[ACP] + L-lysyl-[protein] = N(6)-octanoyl-L-lysyl-[protein] + holo-[ACP] + H(+) [RHEA:17665]
  Location: Cytoplasm
  Evidence for the pathway: by sequence model
Step 2 of 2: Lipoyl synthase, gene lipA (BWG_0499), UniProt C4ZWB5, EC 2.8.1.8
  [[Fe-S] cluster scaffold protein carrying a second [4Fe-4S](2+) cluster] + N(6)-octanoyl-L-lysyl-[protein] + 2 oxidized [2Fe-2S]-[ferredoxin] + 2 S-adenosyl-L-methionine + 4 H(+) = [[Fe-S] cluster scaffold protein] + N(6)-[(R)-dihydrolipoyl]-L-lysyl-[protein] + 4 Fe(3+) + 2 hydrogen sulfide + 2 5'-deoxyadenosine + 2 L-methionine + 2 reduced [2Fe-2S]-[ferredoxin] [RHEA:16585]
  Cofactors: [4Fe-4S] cluster
  Location: Cytoplasm
  Function: Catalyzes the radical-mediated insertion of two sulfur atoms into the C-6 and C-8 positions of the octanoyl moiety bound to the lipoyl domains of lipoate-dependent enzymes, thereby converting the octanoylated domains into lipoylated derivatives.
  Evidence for the pathway: by sequence model
